type 1 galactoside alpha-(1,2)-fucosyltransferase
Rhea reaction RHEA:50664

Enzyme classification: EC 2.4.1.69, type 1 galactoside alpha-(1,2)-fucosyltransferase
Equation: a beta-D-galactosyl-(1->3)-N-acetyl-beta-D-glucosaminyl derivative + GDP-beta-L-fucose = an alpha-L-Fuc-(1->2)-beta-D-Gal-(1->3)-beta-D-GlcNAc derivative + GDP + H(+)
Left side:
- a beta-D-galactosyl-(1->3)-N-acetyl-beta-D-glucosaminyl derivative [β-D-galactosyl-(1→3)-N-acetyl-β-D-glucosaminide]: CHEBI:133506; formula C14H24NO11R, charge 0; SMILES *O[C@@H]1O[C@H](CO)[C@@H](O)[C@H](O[C@@H]2O[C@H](CO)[C@H](O)[C@H](O)[C@H]2O)[C@H]1NC(C)=O
- GDP-beta-L-fucose [GDP-β-L-fucose(2−)]: CHEBI:57273; formula C16H23N5O15P2, charge -2; SMILES C[C@@H]1O[C@H](OP(=O)([O-])OP(=O)([O-])OC[C@H]2O[C@@H](n3cnc4c(=O)[nH]c(N)nc43)[C@H](O)[C@@H]2O)[C@@H](O)[C@H](O)[C@@H]1O
Right side:
- an alpha-L-Fuc-(1->2)-beta-D-Gal-(1->3)-beta-D-GlcNAc derivative [α-L-fucosyl-(1→2)-β-D-galactosyl-(1→3)-N-acetyl-β-D-glucosaminide]: CHEBI:133509; formula C20H34NO15R, charge 0; SMILES *O[C@@H]1O[C@H](CO)[C@@H](O)[C@H](O[C@@H]2O[C@H](CO)[C@H](O)[C@H](O)[C@H]2O[C@@H]2O[C@@H](C)[C@@H](O)[C@@H](O)[C@@H]2O)[C@H]1NC(C)=O
- GDP [GDP(3−)]: CHEBI:58189; formula C10H12N5O11P2, charge -3; SMILES Nc1nc2c(ncn2[C@@H]2O[C@H](COP(=O)([O-])OP(=O)([O-])[O-])[C@@H](O)[C@H]2O)c(=O)[nH]1
- H(+) [hydron]: CHEBI:15378; formula H, charge 1; SMILES [H+]
Reaction SMILES (left to right): *O[C@@H]1O[C@H](CO)[C@@H](O)[C@H](O[C@@H]2O[C@H](CO)[C@H](O)[C@H](O)[C@H]2O)[C@H]1NC(C)=O.C[C@@H]1O[C@H](OP(=O)([O-])OP(=O)([O-])OC[C@H]2O[C@@H](N3/C=N\C4=C3N=C(N)NC4=O)[C@H](O)[C@@H]2O)[C@@H](O)[C@H](O)[C@@H]1O>>*O[C@@H]1O[C@H](CO)[C@@H](O)[C@H](O[C@@H]2O[C@H](CO)[C@H](O)[C@H](O)[C@H]2O[C@@H]2O[C@@H](C)[C@@H](O)[C@@H](O)[C@@H]2O)[C@H]1NC(C)=O.NC1=NC2=C(N=CN2[C@@H]2O[C@H](COP(=O)([O-])OP(=O)([O-])[O-])[C@@H](O)[C@H]2O)C(=O)N1.[H+]
Status: approved, chemically balanced.
Gene Ontology function: GO:0008107 galactoside 2-alpha-L-fucosyltransferase activity
Cross-references: MetaCyc RXN-18234
Comment: Citation (not indexed by PubMed): DOI: 10.1021/acscatal.6b02755 J Ye, X Liu, P Peng, W Yi, X Chen, F Wang, H Cao (2016) Diversity-oriented enzymatic modular assembly of ABO histo-blood group antigens. ACS Catalysis, 6, 12, 8140-8144
General form of 1 reaction(s):
- Lc4Cer + GDP-beta-L-fucose = alpha-L-fucosyl-(1->2)-beta-D-galactosyl-(1->3)-N-acetyl-beta-D-glucosaminyl-(1->3)-beta-D-galactosyl-(1->4)-beta-D-glucosyl-(1<->1')-ceramide + GDP + H(+) (RHEA:48792)

Enzymes curated in Swiss-Prot (11 proteins, 11 organisms):
- Dictyostelium discoideum (Social amoeba): pgtA, Bifunctional glycosyltransferase pgtA (Q54QG0; experimental; PMID:11423539)
- Homo sapiens (Human): FUT2, Galactoside alpha-(1,2)-fucosyltransferase 2 (Q10981; physiological direction left-to-right; experimental; PMID:7876235)
- Mus musculus (Mouse): Fut2, Galactoside alpha-(1,2)-fucosyltransferase 2 (Q9JL27; physiological direction left-to-right; experimental; PMID:11323419)
- Oryctolagus cuniculus (Rabbit): FUT2, Galactoside alpha-(1,2)-fucosyltransferase 2 (Q10983; physiological direction left-to-right; experimental; PMID:7721792)
- Rattus norvegicus (Rat): Fut2, Galactoside alpha-(1,2)-fucosyltransferase 2 (Q10984; physiological direction left-to-right; experimental; PMID:11179967, PMID:11341836)
- Sus scrofa (Pig): FUT2, Galactoside alpha-(1,2)-fucosyltransferase 2 (Q10982; physiological direction left-to-right; experimental; PMID:11132149, PMID:7592879)
- Bos taurus (Bovine): FUT2, Galactoside alpha-(1,2)-fucosyltransferase 2 (Q28113; physiological direction left-to-right; by similarity)
- Gorilla gorilla gorilla (Western lowland gorilla): FUT2, Galactoside alpha-(1,2)-fucosyltransferase 2 (O77486; physiological direction left-to-right; by similarity)
- Hylobates lar (Lar gibbon) (White-handed gibbon): FUT2, Galactoside alpha-(1,2)-fucosyltransferase 2 (Q9TTC7; physiological direction left-to-right; by similarity)
- Pan troglodytes (Chimpanzee): FUT2, Galactoside alpha-(1,2)-fucosyltransferase 2 (O77485; physiological direction left-to-right; by similarity)
- Pongo pygmaeus (Bornean orangutan): FUT2, Galactoside alpha-(1,2)-fucosyltransferase 2 (O77487; physiological direction left-to-right; by similarity)

Literature: PMID:6246105, PMID:7592879, PMID:11323419, PMID:10589734, PMID:7372640, PMID:11132149, PMID:11179967, PMID:11341836, PMID:7876235, PMID:9219535, PMID:11423539, PMID:7721792, PMID:6588382
